Organism: Mus musculus
Source: PhosphoSitePlus regulatory sites

Modified sites with a known effect (1):
- S17 phosphorylation: RLVEQLLsPRTQAQR | function: intracellular localization | PMID 19937814

Protein: LOC100044138
Protein type: Cell cycle regulation; Cytoskeletal; Hydrolase; Vesicle
UniProt: XP_001480843
